blr (ZFIN:ZDB-GENE-070117-2444)
Organism: Danio rerio
Type: Gene Ontology causal activity model

Annotated activities:
- ZDB-GENE-070117-2444 acts causally upstream of or within developmental pigmentation [mutant phenotype: PMID 9007256]